# L13_leader regulon

Organism: Leuconostoc mesenteroides subsp. mesenteroides ATCC 8293
Source: RegPrecise 3
Regulator type: RNA regulatory element
Size: 2 genes in 1 operons
Method: comparative genomics reconstruction; positions are relative to the first gene's start codon

Regulated operons:
Operon rplM-rpsI
  Element: GTATTGTTTACCTCA... at -95 (score 55.2)
  rplM (LEUM_0230): LSU ribosomal protein L13p (L13Ae)
  rpsI (LEUM_0231): SSU ribosomal protein S9p (S16e)

Biological process: Ribosome biogenesis
Regulator family: RF00555
Regulog: L13_leader - Lactobacillaceae
